cichoriin interconversion (MetaCyc pathway; reactions matched in BKMS-react)

1. UDP-glucose + esculetin = UDP + cichoriin
   enzyme: o-dihydroxycoumarin 7-O-glucosyltransferase (EC 2.4.1.104); isoflavone 7-O-glucosyltransferase (EC 2.4.1.170) [Homo sapiens UGT3A1, UGT3A2; Mus musculus Ugt3a1, Ugt3a2]; flavonol 7-O-beta-glucosyltransferase (EC 2.4.1.237) [Arabidopsis thaliana UGT71C1, UGT71C4, UGT73B2, UGT74F1, UGT76E12, UGT89B1]
   note: natural substrates
   ids: MetaCyc RXN-13466; BRENDA BS321949
2. cichoriin + H2O = esculetin + D-glucopyranose
   enzyme:  (EC 3.2.1)
   note: natural substrates
   ids: MetaCyc RXN-13464
Gene names in square brackets are Swiss-Prot proteins with that EC number.